EC 2.7.8.36: undecaprenyl phosphate N,N'-diacetylbacillosamine 1-phosphate transferase

Reaction catalysed:
- tri-trans,hepta-cis-undecaprenyl phosphate + UDP-N,N'-diacetylbacillosamine = N,N'-diacetyl-alpha-D-bacillosaminyl-tri-trans,hepta-cis-undecaprenyl diphosphate + UMP
Comments:
- Isolated from Campylobacter jejuni.
- Part of a bacterial N-linked glycosylation pathway.
Class: Transferases (EC 2.-.-.-) > Transferring phosphorus-containing groups (EC 2.7.-.-) > Transferases for other substituted phosphate groups (EC 2.7.8.-)
Rhea reactions: tri-trans,hepta-cis-undecaprenyl phosphate + UDP-N,N'-diacetylbacillosamine = N,N'-diacetyl-alpha-D-bacillosaminyl-tri-trans,hepta-cis-undecaprenyl diphosphate + UMP (RHEA:34515)
Pathways recorded on its proteins:
- Protein modification; protein glycosylation (1)

Swiss-Prot proteins (1 in 1 organisms):
- Campylobacter jejuni subsp. jejuni serotype O:2 (strain ATCC 700819 / NCTC 11168): pglC (Q0P9D0)
